MNXR119149: (Z)-11-hexadecenoyl-CoA (E,Z)-10,12 desaturase

Reaction: (11Z)-hexadecenoyl-CoA + a reduced two electron carrier + O2 = (10E,12Z)-Hexadeca-10,12-dienoyl-CoA + Acceptor + 2 H2O
Not balanced or not checked.
EC numbers: 1.14.19.15 ((11Z)-hexadec-11-enoyl-CoA conjugase)

The same reaction in each source database:
- MetaCyc RXN-15113 ((Z)-11-hexadecenoyl-CoA (E,Z)-10,12 desaturase): (11Z)-hexadecenoyl-CoA + a reduced two electron carrier + dioxygen => (10E,12Z)-10,12-hexadecadienoyl-CoA + an oxidized electron carrier + 2 H2O
- ModelSEED rxn40966 ((Z)-11-hexadecenoyl-CoA (E,Z)-10,12 desaturase): O2 + Donor-H2 + (11Z)-hexadecenoyl-CoA = 2 H2O + Acceptor + (10E,12Z)-10,12-hexadecadienoyl-CoA
